Bile Acid Biosynthesis (SMP0000035, PW000145)

Organism: Homo sapiens
Category: Metabolite Pathway / Metabolic

Reactions and transport
1. Transport: CE(22:2(13Z,16Z)) [Extracellular Space] => CE(22:2(13Z,16Z))
2. Water + CE(22:2(13Z,16Z)) => Palmitic acid + Cholesterol; enzyme: Lysosomal acid lipase/cholesteryl ester hydrolase (LIPA); EC 3.1.1.13
3. Transport: Cholesterol [Extracellular Space] => Cholesterol
4. Oxygen + Cholesterol + NADPH => Water + NADP + 7a-Hydroxycholesterol; enzyme: Cholesterol 7-alpha-monooxygenase (CYP7A1); EC 1.14.13.17
5. 7a-Hydroxycholesterol + NAD => NADH + 7a-Hydroxy-cholestene-3-one; enzyme: 3 beta-hydroxysteroid dehydrogenase type 7 (HSD3B7)
6. Oxygen + NADPH + 7a-Hydroxy-cholestene-3-one => Water + 7a,12a-Dihydroxy-cholestene-3-one + NADP; enzyme: 7-alpha-hydroxycholest-4-en-3-one 12-alpha-hydroxylase (CYP8B1); EC 1.14.13.95
7. 7a,12a-Dihydroxy-cholestene-3-one + NADPH => NADP + 7a,12a-Dihydroxy-5b-cholestan-3-one; enzyme: 3-oxo-5-beta-steroid 4-dehydrogenase (AKR1D1); EC 1.3.1.3
8. NADP + 7a,12a-Dihydroxy-5b-cholestan-3-one => NADPH + 5-b-Cholestane-3a ,7a ,12a-triol; enzyme: Aldo-keto reductase family 1 member C4 (AKR1C4)
9. 3 Oxygen + 3 NADPH + 5-b-Cholestane-3a ,7a ,12a-triol => 4 Water + 3 NADP + 27-Deoxy-5b-cyprinol; enzyme: Sterol 26-hydroxylase, mitochondrial (CYP27A1); EC 1.14.13.15
10. 3 Oxygen + 3 NADPH + 27-Deoxy-5b-cyprinol => 4 Water + 3 NADP + 3a,7a,12a-Trihydroxy-5b-cholestan-26-al; enzyme: Sterol 26-hydroxylase, mitochondrial (CYP27A1); EC 1.14.13.15
11. 3a,7a,12a-Trihydroxy-5b-cholestan-26-al => 3α,7α,12α-Trihydroxy-5β-cholestanoic acid; enzyme: Sterol 26-hydroxylase, mitochondrial (CYP27A1); EC 1.14.13.15
12. Coenzyme A + 3α,7α,12α-Trihydroxy-5β-cholestanoic acid + Adenosine triphosphate => Adenosine diphosphate + 3a,7a,12a-Trihydroxy-5b-24-oxocholestanoyl-CoA + Pyrophosphate; enzyme: Bile acyl-CoA synthetase (SLC27A5); EC 6.2.1.7
13. 3a,7a,12a-Trihydroxy-5b-24-oxocholestanoyl-CoA => 3a,7a,12a-Trihydroxy-5b-24-oxocholestanoyl-CoA (the change is not specified); enzyme: Alpha-methylacyl-CoA racemase (AMACR); EC 5.1.99.4; in Peroxisome
14. 3a,7a,12a-Trihydroxy-5b-24-oxocholestanoyl-CoA + Acceptor + Water => Reduced acceptor + 3a,7a,12a-Trihydroxy-5b-cholest-24-enoyl-CoA; enzyme: Peroxisomal acyl-coenzyme A oxidase 2 (ACOX2); EC 1.17.99.3; in Peroxisome
15. Water + 3a,7a,12a-Trihydroxy-5b-cholest-24-enoyl-CoA => 3a,7a,12a,24-Tetrahydroxy-5b-cholestanoyl-CoA; enzyme: Peroxisomal multifunctional enzyme type 2 (HSD17B4); in Peroxisome
16. NAD + 3a,7a,12a,24-Tetrahydroxy-5b-cholestanoyl-CoA => 3a,7a,12a-Trihydroxy-5b-24-oxocholestanoyl-CoA + NADH; enzyme: Peroxisomal multifunctional enzyme type 2 (HSD17B4); in Peroxisome
17. 3a,7a,12a-Trihydroxy-5b-24-oxocholestanoyl-CoA + Coenzyme A => Propionyl-CoA + Choloyl-CoA; enzyme: Non-specific lipid-transfer protein (SCP2); EC 2.3.1.176; in Peroxisome
18. Choloyl-CoA + Glycine => Coenzyme A + Glycocholic acid; enzyme: Bile acid-CoA:amino acid N-acyltransferase (BAAT)
19. Taurine + Choloyl-CoA => Taurocholic acid + Coenzyme A; enzyme: Bile acid-CoA:amino acid N-acyltransferase (BAAT); in Cytoplasm
20. 27-Deoxy-5b-cyprinol => 5b-Cyprinol sulfate
21. 3 Oxygen + Cholesterol + 3 NADPH => 4 Water + 3 NADP + 27-Hydroxycholesterol; enzyme: 25-hydroxycholesterol 7-alpha-hydroxylase (CYP7B1); EC 1.14.13.100
22. Oxygen + NADPH + 27-Hydroxycholesterol => Water + NADP + 7-a,27-Dihydroxycholesterol; enzyme: 25-hydroxycholesterol 7-alpha-hydroxylase (CYP7B1); EC 1.14.13.100
23. 7-a,27-Dihydroxycholesterol + NADP => 7 α,26-Dihydroxy-4-cholesten-3-one + NADPH; enzyme: 3 beta-hydroxysteroid dehydrogenase type 7 (HSD3B7); in Endoplasmic Reticulum
24. Oxygen + NADPH + 27-Hydroxycholesterol => Water + NADP + 7-a,27-Dihydroxycholesterol; enzyme: Cholesterol 7-alpha-monooxygenase (CYP7A1); EC 1.14.13.17
25. 3 Oxygen + 3 NADPH + 27-Hydroxycholesterol => 4 Water + 3 NADP + 3 β-Hydroxy-5-cholestenoate; enzyme: Sterol 26-hydroxylase, mitochondrial (CYP27A1); EC 1.14.13.15
26. Oxygen + 3 β-Hydroxy-5-cholestenoate + NADPH => Water + 3β,7α-Dihydroxy-5-cholestenoate + NADP; enzyme: 25-hydroxycholesterol 7-alpha-hydroxylase (CYP7B1); EC 1.14.13.100
27. 3β,7α-Dihydroxy-5-cholestenoate + NAD => NADH + 7α-Hydroxy-3-oxo-4-cholestenoate; enzyme: 3 beta-hydroxysteroid dehydrogenase type 7 (HSD3B7)
28. Oxygen + Cholesterol + AH2 => Water + 25-Hydroxycholesterol + A; enzyme: Cholesterol 25-hydroxylase (CH25H); EC 1.14.99.38; in Endoplasmic Reticulum
29. Oxygen + NADPH + 25-Hydroxycholesterol => Water + NADP + 7-a,25-Dihydroxycholesterol; enzyme: 25-hydroxycholesterol 7-alpha-hydroxylase (CYP7B1); EC 1.14.13.100
30. Oxygen + Cholesterol + NADPH => Water + 24-Hydroxycholesterol + NADP; enzyme: Cholesterol 24-hydroxylase (CYP46A1); EC 1.14.13.98
31. 24-Hydroxycholesterol + Oxygen + NADPH => Water + NADP + (24R)-Cholest-5-ene-3-β,7-α,24-triol; enzyme: 24-hydroxycholesterol 7-alpha-hydroxylase (CYP39A1); EC 1.14.13.99
32. 7a-Hydroxy-5b-cholestan-3-one + NAD => 3a,7a-Dihydroxy-5b-cholestane + NADP; enzyme: Aldo-keto reductase family 1 member C4 (AKR1C4); in Cytosol
33. 3 Oxygen + 3 NADPH + 3a,7a-Dihydroxy-5b-cholestane => 3 Water + 3 NADP + 3 α,7 α,26-Trihydroxy-5β-cholestane; enzyme: Sterol 26-hydroxylase, mitochondrial (CYP27A1); EC 1.14.13.15
34. 3 α,7 α,26-Trihydroxy-5β-cholestane => 3a,7a-Dihydroxy-5b-cholestan-26-al; enzyme: Sterol 26-hydroxylase, mitochondrial (CYP27A1); EC 1.14.13.15
35. 3a,7a-Dihydroxy-5b-cholestan-26-al => 3α,7α-Dihydroxycoprostanic acid; enzyme: Sterol 26-hydroxylase, mitochondrial (CYP27A1); EC 1.14.13.15
36. Coenzyme A + 3α,7α-Dihydroxycoprostanic acid + Adenosine triphosphate => 3'-AMP + 3a,7a-Dihydroxy-5b-cholestanoyl-CoA + Pyrophosphate; enzyme: Bile acyl-CoA synthetase (SLC27A5); EC 6.2.1.7
37. 3a,7a-Dihydroxy-5b-cholestanoyl-CoA => 3a,7a-Dihydroxy-5b-cholestanoyl-CoA (the change is not specified); enzyme: Alpha-methylacyl-CoA racemase (AMACR); EC 5.1.99.4; in Peroxisome
38. 3a,7a-Dihydroxy-5b-cholestanoyl-CoA + Water => 3a,7a-Dihydroxy-5b-cholest-24-enoyl-CoA; enzyme: Peroxisomal acyl-coenzyme A oxidase 2 (ACOX2); EC 1.17.99.3; in Peroxisome
39. Water + 3a,7a-Dihydroxy-5b-cholest-24-enoyl-CoA => 3 α,7 α,24-Trihydroxy-5β-cholestanoyl-CoA; enzyme: Peroxisomal multifunctional enzyme type 2 (HSD17B4); in Peroxisome
40. 3 α,7 α,24-Trihydroxy-5β-cholestanoyl-CoA => Chenodeoxycholoyl-CoA + Water; enzyme: Peroxisomal multifunctional enzyme type 2 (HSD17B4); in Peroxisome
41. Taurine + Chenodeoxycholoyl-CoA => Taurochenodesoxycholic acid; enzyme: Bile acid-CoA:amino acid N-acyltransferase (BAAT)
42. Glycine + Chenodeoxycholoyl-CoA => Chenodeoxycholic acid glycine conjugate + Glycocholic acid; enzyme: Bile acid-CoA:amino acid N-acyltransferase (BAAT)
43. Chenodeoxycholoyl-CoA + Coenzyme A => Chenodeoxycholoyl-CoA + Propionyl-CoA; enzyme: Non-specific lipid-transfer protein (SCP2); EC 2.3.1.176; in Peroxisome
44. 3'-AMP + Choloyl-CoA + Pyrophosphate => Coenzyme A + Cholic acid + Adenosine triphosphate; enzyme: Bile acyl-CoA synthetase (SLC27A5); EC 6.2.1.7
45. Cholic acid + Chenodeoxycholoyl-CoA + Adenosine triphosphate => 3'-AMP + Chenodeoxycholic acid + Pyrophosphate; enzyme: Bile acyl-CoA synthetase (SLC27A5); EC 6.2.1.7
46. 7a-Hydroxy-5b-cholestan-3-one + NADP => NADPH + 7a-Hydroxy-cholestene-3-one; enzyme: 3-oxo-5-beta-steroid 4-dehydrogenase (AKR1D1); EC 1.3.1.3

Linked pathways
Intestinal Microflora via Lithocholic acid glycine conjugate, Taurochenodesoxycholic acid, Lithocholyltaurine, Chenodeoxycholic acid glycine conjugate, Chenodeoxycholic acid, Lithocholic acid; Intestinal Microflora via Cholic acid, Glycocholic acid, Deoxycholic acid glycine conjugate, Taurocholic acid, Taurodeoxycholic acid, Deoxycholic acid; Steroid Biosynthesis (SMP0000023) via Cholesterol

Proteins
Peroxisomal acyl-coenzyme A oxidase 2 (ACOX2, Q99424); 25-hydroxycholesterol 7-alpha-hydroxylase (CYP7B1, O75881); 3-oxo-5-beta-steroid 4-dehydrogenase (AKR1D1, P51857); Bile acid-CoA:amino acid N-acyltransferase (BAAT, Q14032); Aldo-keto reductase family 1 member C4 (AKR1C4, P17516); Lysosomal acid lipase/cholesteryl ester hydrolase (LIPA, P38571); Cholesterol 7-alpha-monooxygenase (CYP7A1, P22680); Non-specific lipid-transfer protein (SCP2, P22307); Peroxisomal multifunctional enzyme type 2 (HSD17B4, P51659); 3 beta-hydroxysteroid dehydrogenase type 7 (HSD3B7, Q9H2F3); Cholesterol 24-hydroxylase (CYP46A1, Q9Y6A2); Sterol 26-hydroxylase, mitochondrial (CYP27A1, Q02318); Bile acyl-CoA synthetase (SLC27A5, Q9Y2P5); Cholesterol 25-hydroxylase (CH25H, O95992); 24-hydroxycholesterol 7-alpha-hydroxylase (CYP39A1, Q9NYL5); 7-alpha-hydroxycholest-4-en-3-one 12-alpha-hydroxylase (CYP8B1, Q9UNU6); Alpha-methylacyl-CoA racemase (AMACR, Q9UHK6)

Metabolites
(24R)-Cholest-5-ene-3-β,7-α,24-triol; 24-Hydroxycholesterol; 25-Hydroxycholesterol; 27-Deoxy-5b-cyprinol; 27-Hydroxycholesterol; 3 α,7 α,24-Trihydroxy-5β-cholestanoyl-CoA; 3 α,7 α,26-Trihydroxy-5β-cholestane; 3 β-Hydroxy-5-cholestenoate; 3'-AMP; 3a,7a,12a,24-Tetrahydroxy-5b-cholestanoyl-CoA; 3a,7a,12a-Trihydroxy-5b-24-oxocholestanoyl-CoA; 3a,7a,12a-Trihydroxy-5b-cholest-24-enoyl-CoA; 3a,7a,12a-Trihydroxy-5b-cholestan-26-al; 3a,7a-Dihydroxy-5b-cholest-24-enoyl-CoA; 3a,7a-Dihydroxy-5b-cholestan-26-al; 3a,7a-Dihydroxy-5b-cholestane; 3a,7a-Dihydroxy-5b-cholestanoyl-CoA; 3α,7α,12α-Trihydroxy-5β-cholestanoic acid; 3α,7α-Dihydroxycoprostanic acid; 3β,7α-Dihydroxy-5-cholestenoate; 5-b-Cholestane-3a ,7a ,12a-triol; 5b-Cyprinol sulfate; 7 α,26-Dihydroxy-4-cholesten-3-one; 7-a,25-Dihydroxycholesterol; 7-a,27-Dihydroxycholesterol; 7a,12a-Dihydroxy-5b-cholestan-3-one; 7a,12a-Dihydroxy-cholestene-3-one; 7a-Hydroxy-5b-cholestan-3-one; 7a-Hydroxy-cholestene-3-one; 7a-Hydroxycholesterol; 7α-Hydroxy-3-oxo-4-cholestenoate; A; AH2; Acceptor; Adenosine diphosphate; Adenosine triphosphate; CE(22:2(13Z,16Z)); Chenodeoxycholic acid; Chenodeoxycholic acid glycine conjugate; Chenodeoxycholoyl-CoA; Cholesterol; Cholic acid; Choloyl-CoA; Coenzyme A; Deoxycholic acid; Deoxycholic acid glycine conjugate; Glycine; Glycocholic acid; Lithocholic acid; Lithocholic acid glycine conjugate; Lithocholyltaurine; NAD; NADH; NADP; NADPH; Oxygen; Palmitic acid; Propionyl-CoA; Pyrophosphate; Reduced acceptor; Taurine; Taurochenodesoxycholic acid; Taurocholic acid; Taurodeoxycholic acid; Water

Summary
A bile acids life begins as cholesterol is catabolized, as bile acid is a derivative of cholesterol. This pathway occurs in the liver, beginning with cholesterol being converted to 7a-hydroxycholesterol through the enzyme cholesterol-7-alpha-monooxygenase, after being transported into the liver cell. 7a-hydroxycholesterol then becomes 7a-hydroxy-cholestene-3-one, which is made possible by the enzyme 3-beta-hydroxysteroid dehydrogenase type 7. 7a-hydroxy-cholestene-3-one then is used in two different chains of reactions. The first, continuing in the liver, uses the enzyme 3-oxo-5-beta-steroid-4-deydrogenase to become 7a-hydroxy-5b-cholestan-3-one. After that, aldo-keto reductase family 1 member C4 is used to create 3a,7a-dihydroxy-5b-cholestane. In the mitochondria of the cell, sterol 26-hydroxylase converts 3a,7a-dihydroxy-5b-cholestane to 3a,7a,26-trihydroxy-5b-cholestane, which is then converted to 3a,7a-dihydroxy-5b-cholestan-26-al by the same enzyme used in the previous reaction. This enzyme is used another time, to create 3a,7a-dihydroxycoprostanic acid. Then, bile acyl-CoA synthetase teams up with 3a,7a-dihydroxycoprostanic acid to create 3a,7a-dihydroxy-5b-cholestanoyl-CoA. 3a,7a-dihydroxy-5b-cholestanoyl-CoA remains intact while alpha-methylacyl-CoA racemase moves it along through the peroxisome. Peroxisomal acyl coenzyme A oxidase 2 converts 3a,7a-dihydroxy-5b-cholestanoyl-CoA into 3a,7a-dihydoxy-5b-cholest-24-enoyl-CoA. With the help of water, peroxisomal multifunctional enzyme type 2 turns 3a,7a-dihydoxy-5b-cholest-24-enoyl-CoA into 3a,7a,24-trihydoxy-5b-cholestanoyl-CoA. This compound then uses peroxisomal multifunctional enzyme type 2 to create chenodeoxycholoyl-CoA. From there, propionyl-CoA and chenodeoxycholoyl-CoA join forces and enlist the help of non-specific lipid transfer protein to further chenodeoxycholoyl-CoA’s journey in the peroxisome. It is then transported back into intracellular space, where after its used in 3 different reactions, its derivatives interact with intestinal microflora in the extracellular space to become lithocholyltaurine, lithocholic acid glycine conjugate, and lithocholic acid. Revisiting 7a-hydroxy-cholestene-3-one, the second chain of reactions it is involved in follows a similar path as the first, moving through the mitochondria, endoplasmic reticulum and peroxisome until choloyl-CoA is formed, which then is used in three reactions so that its derivatives may leave the cell to interact with intestinal microflora and become taurodeoxycholic acid, deoxycholic acid glycine conjugate and deoxycholic acid. There are two more important components of this pathway, both depicting the breakdown of cholesterol into bile acid. These components of the pathway occur in the endoplasmic reticulum membrane, although 2 enzymes, 25-hydroxycholesterol 7-alpha-hydroxylase and sterol 26 hydroxylase, are found in the mitochondria. Bile acids play a very important part in the digestion of foods, and are responsible for the absorption of water soluble vitamins in the small intestine. Bile acids also help absorb fats into the small intestine, a crucial part of any vertebrates diet.

References
PMID 23897684, PMID 10842086, PMID 16141072